Curated chemical-gene interactions, Comparative Toxicogenomics Database
Organism: Homo sapiens

Interactions in context:
- GPX1 protein results in increased susceptibility to the compound (PMID 11115402)
- GPX4 protein results in increased chemical synthesis of the compound (PMID 11115402)

Compound: 12-HPETE (MeSH C021201)
